Ligand: Gdf9
Organism: Mus musculus
Protein name: Growth/differentiation factor 9

Receptors in cell-cell communication lists:
- Bmpr2 (Bone morphogenetic protein receptor type-2): listed by Baccin 2020, Cain 2020, CellTalkDB, ConnectomeDB2025, Ding 2016, NicheNet v1, OmniPath ligrecextra, Skelly 2018, Yuzwa 2016; inferred from the human pair; stimulation; Cytokine; secreted ligand; curators' verdict: not expressed; PMID 12135884
- Acvr2a (Activin receptor type-2A): listed by Baccin 2020, Cain 2020, CellTalkDB, LIANA mouse consensus, NicheNet v1, OmniPath ligrecextra, Skelly 2018, Yuzwa 2016; predicted; stimulation; Cytokine; secreted ligand; curators' verdict: not expressed; PMID 12135884
- Bmpr1a (Bone morphogenetic protein receptor type-1A): listed by Baccin 2020, Cain 2020, CellTalkDB, LIANA mouse consensus, NicheNet v1, OmniPath ligrecextra, Skelly 2018, Yuzwa 2016; predicted; stimulation; Cytokine; secreted ligand; curators' verdict: not expressed; PMID 10712517, 12135884
- Bmpr1b (Bone morphogenetic protein receptor type-1B): listed by Baccin 2020, Cain 2020, CellTalkDB, LIANA mouse consensus, NicheNet v1, OmniPath ligrecextra, Skelly 2018, Yuzwa 2016; predicted; stimulation; Cytokine; secreted ligand; curators' verdict: not expressed; PMID 12419820, 12135884
- Tgfbr1 (TGF-beta receptor type-1): listed by Baccin 2020, Cain 2020, CellTalkDB, ConnectomeDB2025, NicheNet v1, OmniPath ligrecextra, Skelly 2018; inferred from the human pair; stimulation; Cytokine; secreted ligand; curators' verdict: not expressed; PMID 14684852, 18633140, 27252362, 14514671
- Fxyd6 (FXYD domain-containing ion transport regulator 6): listed by Baccin 2020, Cain 2020, LIANA mouse consensus, OmniPath ligrecextra, Skelly 2018; Cytokine; secreted ligand; curators' verdict: not expressed; PMID 16169070
- Orai2 (Protein orai-2): listed by Baccin 2020, Cain 2020, LIANA mouse consensus, OmniPath ligrecextra, Skelly 2018; Cytokine; secreted ligand; curators' verdict: not expressed; PMID 16169070, 17145710
- Acvr1b (Activin receptor type-1B): listed by CellTalkDB, OmniPath ligrecextra; stimulation; PMID 18633140
- Acvr1b+Bmpr2: listed by CellChatDB v2, LIANA mouse consensus; GDF signalling; secreted signaling; KEGG: mmu04350
- Acvr1c (Activin receptor type-1C): listed by CellTalkDB, OmniPath ligrecextra; stimulation; PMID 18633140
- Acvr2b (Activin receptor type-2B): listed by OmniPath ligrecextra; stimulation
- Acvrl1 (Activin receptor type-1-like): listed by ConnectomeDB2025; inferred from the human pair; PMID 14684852
- Bmpr2+Tgfbr1: listed by LIANA mouse consensus
- Kdm1a (Lysine-specific histone demethylase 1A): listed by Ding 2016
- Kit (Mast/stem cell growth factor receptor Kit): listed by NicheNet v1; predicted
- Pcdha4 (Protocadherin alpha-4): listed by NicheNet v1; predicted